# UDP-rhamnose:soyasaponin III rhamnosyltransferase
KEGG reaction R09754

[Equation]
UDP-L-rhamnose + Soyasaponin III <=> UDP + Soyasaponin I

[Compounds]
  UDP (C00015, C9H14N2O12P2)
  UDP-L-rhamnose (C02199, C15H24N2O16P2)
  Soyasaponin I (C08983, C48H78O18)
  Soyasaponin III (C19865, C42H68O14)

[Substrate-product pairs]
  UDP / UDP-L-rhamnose (RC00005)
  Soyasaponin I / Soyasaponin III (RC00049)

[Enzymes]
  soyasaponin III rhamnosyltransferase (EC 2.4.1.273)

[Cross-references]
  RHEA: 31494
